MNXR203120: reaction in the MetaNetX namespace

Reaction: 4 oxidized [4Fe-4S]-[ferredoxin] (MNXM1563418) + taurine (MNXM282) + 2 H2O (WATER) = 4 reduced [4Fe-4S]-[ferredoxin] (MNXM1563419) + glycine (MNXM29) + sulfite (MNXM726339)
Not balanced or not checked.
Compounds:
- oxidized [4Fe-4S]-[ferredoxin] (MNXM1563418; rheaG:18797)
- taurine (MNXM282; chebi:507393), C2H7NO3S, charge 0, SMILES [NH3+]CCS(=O)(=O)[O-]
- H2O (WATER; mnx:WATER), H2O, charge 0, SMILES [H]O[H]
- reduced [4Fe-4S]-[ferredoxin] (MNXM1563419; rheaG:18798)
- glycine (MNXM29; chebi:57305), C2H5NO2, charge 0, SMILES [NH3+]CC(=O)[O-]
- sulfite (MNXM726339; chebi:17359), O3S, charge -2, SMILES O=S([O-])[O-]

The same reaction in each source database:
- Rhea 80087: 4 oxidized [4Fe-4S]-[ferredoxin] + taurine + 2 H2O = 4 reduced [4Fe-4S]-[ferredoxin] + sulfite + glycine + 6 H(+)
